Extracellular HSPs: The Potential Target for Human Disease Therapy
Extracellular HSPs: The Potential Target for Human Disease Therapy. Dong-Yi Li, et al. Molecules. 2022 Apr;27(7):2361. PMC9000741, F2

The role of HSPs in regulating inflammation and immune responses. In dendritic cells (DCs), recombinant human HSPs, such as HSP60 and HSP72, can promote their maturation and can activate them to secrete the proinflammatory cytokines. Released or recombinant eHSPs can stimulate macrophages to secrete various cytokines, such as IL-1β, TNF-α, GM-CSF, and IL-12, while hsp60 can synergize with IFN-γ. Various eHSPs, such as eHSP90α, eHSP70, eHSP110, and eHSP27, can stimulate the macrophages to polarize toward to TAM-like macrophages that possess immunosuppressive and proangiogenic phenotypes, promoting the progression of cancer. Regarding monocytes, they can be activated by eHSP70 probably through two different signal transduction pathways, the one pathway dependent on intracellular calcium and CD14, causing monocytes to increase the expression of IL-1β, IL-6, and TNF-α, and the other pathway only dependent on intracellular calcium resulting in increased expression of TNF-α but not IL-1β or IL-6.

Possible Homo sapiens genes, matched automatically to the figure's text: TLR4, IL15, CD14
